Organism: Rattus norvegicus
Source: CORUM
Cell line: brain, hippocampal neurons
Purification: anti bait coimmunoprecipitation; pull down
Reference: PMID 12040031

Subunits (2):
- Cask (calcium/calmodulin dependent serine protein kinase): Peripheral plasma membrane protein CASK
- Caskin1 (CASK interacting protein 1): Caskin-1

Complex: CASK-Caskin1 complex
Caskin1 and Mint1 bind to the same site on CASK and compete with each other for CASK binding.
Functions: protein complex assembly; synaptic transmission
